Organism: Pseudomonas syringae pv. syringae (strain B728a)

Sub-pathway: 1-deoxy-D-xylulose 5-phosphate from D-glyceraldehyde 3-phosphate and pyruvate
Step 1 of 1: 1-deoxy-D-xylulose-5-phosphate synthase, gene dxs (Psyr_0604), UniProt Q4ZYU8, EC 2.2.1.7
  D-glyceraldehyde 3-phosphate + pyruvate + H(+) = 1-deoxy-D-xylulose 5-phosphate + CO2 [RHEA:12605]
  Cofactors: Mg(2+), thiamine diphosphate
  Evidence for the pathway: by sequence model

Pathway: 1-deoxy-D-xylulose 5-phosphate biosynthesis (metabolic intermediate biosynthesis) in Pseudomonas syringae pv. syringae (strain B728a).
